Ortholog: nuclear receptor-interacting protein 3
KEGG ortholog K28736
Symbol: NRIP3

Genes in model organisms:
- Homo sapiens (human): NRIP3
